MNXR194710: reaction in the MetaNetX namespace

Reaction: 2-oxoglutarate + jasmonate + O2 = CO2 + succinate + (1R,2R)-12-hydroxyjasmonate
Mass and charge balanced.
Compounds:
- 2-oxoglutarate (MNXM1368744; chebi:16810), C5H4O5, charge -2, SMILES O=C([O-])CCC(=O)C(=O)[O-]
- jasmonate (MNXM733252; chebi:58431), C12H17O3, charge -1, SMILES CC/C=C\C[C@H]1C(=O)CC[C@@H]1CC(=O)[O-]
- O2 (MNXM735438; chebi:15379), O2, charge 0, SMILES O=O
- CO2 (MNXM13; chebi:16526), CO2, charge 0, SMILES O=C=O
- succinate (MNXM25; chebi:30031), C4H4O4, charge -2, SMILES O=C([O-])CCC(=O)[O-]
- (1R,2R)-12-hydroxyjasmonate (MNXM736695; chebi:132022), C12H17O4, charge -1, SMILES O=C([O-])C[C@H]1CCC(=O)[C@@H]1C/C=C\CCO

The same reaction in each source database:
- Rhea 67144: jasmonate + 2-oxoglutarate + O2 = (1R,2R)-12-hydroxyjasmonate + succinate + CO2
